NADH-ubiquinone oxidoreductase chain 5 (gene ND5, UniProt Q3L5H4, BMDBP00270)

Organism: Bos taurus
Type: enzyme
General function: Energy production and conversion
Specific function: Core subunit of the mitochondrial membrane respiratory chain NADH dehydrogenase (Complex I) that is believed to belong to the minimal assembly required for catalysis. Complex I functions in the transfer of electrons from NADH to the respiratory chain. The immediate electron acceptor for the enzyme is believed to be ubiquinone.

Associated metabolites
NAD; Ubiquinol; QH2; NADH; Ubiquinone; Ubiquinol-6